# MFS transporter, DHA2 family, multidrug resistance protein
KEGG ortholog K08165
Symbol: ATR1, ATR2

[Genes in model organisms]
* Saccharomyces cerevisiae (budding yeast): ATR1, ATR2
